Pathway figure: Retinoic Acid-Related Orphan Receptors (RORs): Regulatory Functions in Immunity, Development, Circadian Rhythm, and Metabolism
Paper: Retinoic Acid-Related Orphan Receptors (RORs): Regulatory Functions in Immunity, Development, Circadian Rhythm, and Metabolism. Donald N. Cook, et al. Nucl Receptor Res. 2015;2:101185. PMC4750502, F5
Automatic matches of the figure's words to Homo sapiens gene names (unchecked): FDFT1, SQLE, LSS, CYP51A1, TM7SF2, FAXDC2, NSDHL, HSD17B7, EBP, SC5D, DHCR7, DHCR24, NCOA1, CLOCK, PROX1, NPAS2, CRY1, GCK, ELOVL5, CYP8B1

Caption: A. Shown is a schematic view of the cholesterol synthetic pathway. Zymosterol and desmosterol are among the RORγ agonists with the highest affinity. Deficiency in Fdft1 or Cyp51A1, enzymes acting upstream in the cholesterol biosynthetic pathway, inhibit the synthesis of downstream RORγ agonists subsequently leading to reduced RORγt activation and Th17 differentiation. FDT1, Farnesyl-Diphosphate Farnesyltransferase 1; SQLE, Squalene Epoxidase; LSS, Lanosterol Synthase; TM7SF2, Transmembrane 7 Superfamily Member 2 (C-14 Sterol Reductase); FAXDC2/SC4MOL, Fatty Acid Hydroxylase Domain Containing 2/Methylsterol Monooxygenase 1; NSDHL, NAD(P) Dependent Steroid Dehydrogenase-Like; HSD17B7, Hydroxysteroid (17-Beta) Dehydrogenase 7; EBP, Emopamil Binding Protein (Sterol Isomerase); SC5D, Sterol-C5-Desaturase; DHCR7, 7-Dehydrocholesterol Reductase; DHCR24, 24-Dehydrocholesterol Reductase. B. Schematic view of RORγ-mediated transcriptional activation of target genes by endogenous sterol agonists and its inhibition by antagonists. The circadian clock regulates RORγ expression and as a consequence the expression of RORγ target genes. Prox1 modulates RORγ transcriptional activity. The in vivo consensus RORE derived from ChIP-Seq analysis using liver tissue and an anti-RORγ antibody, is shown.
